Reaction: 1-18:3-2-16:1-monogalactosyldiacylglycerol (MNXM7980) = 1-(9Z,12Z,15Z-octadecatrienoyl)-2-hexadecanoyl-3-beta-D-galactosyl-sn-glycerol (MNXM9567)
Not balanced or not checked.
Compounds:
- 1-18:3-2-16:1-monogalactosyldiacylglycerol (MNXM7980; metacycM:CPD-8076), C43H74O10, charge 0, SMILES CC/C=C\C/C=C\C/C=C\CCCCCCCC(=O)OC[C@H](CO[C@@H]1O[C@H](CO)[C@H](O)[C@H](O)[C@H]1O)OC(=O)CCCCC/C=C\CCCCCCCC
- 1-(9Z,12Z,15Z-octadecatrienoyl)-2-hexadecanoyl-3-beta-D-galactosyl-sn-glycerol (MNXM9567; slm:000500541), C43H76O10, charge 0, SMILES CC/C=C\C/C=C\C/C=C\CCCCCCCC(=O)OC[C@H](CO[C@@H]1O[C@H](CO)[C@H](O)[C@H](O)[C@H]1O)OC(=O)CCCCCCCCCCCCCCC

The same reaction in each source database:
- ModelSEED: 1-(9Z,12Z,15Z-octadecatrienoyl)-2-hexadecanoyl-3-O-beta-D-galactosyl-sn-glycerol = 2 H+ + 1-(9Z,12Z,15Z-octadecatrienoyl)-2-(7Z-hexadecenoyl)-3-O-beta-D-galactosyl-sn-glycerol

Names: RXN-8307.c; RXN-8307.d
EC numbers: 1.14.99.-
Source identifiers: ModelSEED rxn24787, ModelSEED rxn24788
MetaNetX MNXR177170
